Hayashi1999_NOSynth_Phospho (BioModels MODEL4780784080)

Publication: PMID 10400690

Compartments: default_compartment (size 1e-18); geometry (size 1.6667e-18)

Species
- NOS_slash_nNOS [geometry]: initial 0.5
- NOS_slash_NOS_star_ [geometry]: initial 0
- NOS_slash_Ca_minus_CaMnNOS [geometry]: initial 0
- NOS_slash_Ca_minus_CaMnNOS_slash_kenz_slash_kenz_cplx [geometry]: initial 0
- NOS_slash_NO [geometry]: initial 0
- NOS_slash_cit [geometry]: initial 0
- NOS_slash_Larg [geometry]: initial 100
- NOS_slash_CaMKIV_slash_kenz_slash_kenz_cplx [geometry]: initial 0
- NOS_slash_CaMKIIalpha_slash_kenz_slash_kenz_cplx [geometry]: initial 0
- NOS_slash_CaMKIalpha_slash_kenz_slash_kenz_cplx [geometry]: initial 0
- NOS_slash_CaMKIV [geometry]: initial 1; fixed. Activity is similar to CaMKIalpha, with ~0.7 mol of 32p/mol of nNOS. (Hayashi et 1999,JBC,274(29):20597-20602)
- NOS_slash_CaMKIIalpha [geometry]: initial 1; fixed. CaMKIIalpha caused the most rapid phosphorylation of nNOS, with half-maximal phosphorylation apparent at 3 min and plateau level at 10 min. (Hayashi et al., 1999,JBC,274(29):20597-20602). The Maximal Phosphorylation of nNOS was observed at ~0.4 mol of 32p/mol of nNOS under their conditions.
- NOS_slash_CaMKIalpha [geometry]: initial 1; fixed. Phosphorylates nNOS, but not as effective as CaMKIIalpha. (Hayashi et al., 1999,JBC,274(29):20597-20602.) Report of Plateau Level in their phosphorylation plots reaching after 100 min. -- ~0.4 mol of 32p/mol of nNOS.
- NOS_slash_CaM_minus_Ca4 [geometry]: initial 20; fixed

Reactions
1. NOS_slash_Ca_minus_CaMbind_nNOS: NOS_slash_nNOS [geometry] + NOS_slash_CaM_minus_Ca4 [geometry] <=> NOS_slash_Ca_minus_CaMnNOS [geometry]
   rate = kf * NOS_slash_nNOS * NOS_slash_CaM_minus_Ca4 - kb * NOS_slash_Ca_minus_CaMnNOS
   with kf = 5.41667e-18 litre^2 10^-6 mole^-1 second^-1, kb = 8.33333e-20 litre second^-1
   Those binding CaM have a high Kd, including nNOS, ~<=10nM. The binding of CaM to nNOS has been demonstrated to act as the trigger necessary for electron transfer and catalytic activity. (Marletta, 1997;36:12337-12345).
2. NOS_slash_dephosporyl: NOS_slash_NOS_star_ [geometry] <=> NOS_slash_nNOS [geometry]
   rate = kf * NOS_slash_NOS_star_ - kb * NOS_slash_nNOS
   with kf = 2.31667e-17 litre second^-1, kb = 0 litre second^-1
   kf -13.9 These rates used to keep the basal level of nNOS at reasonable levels.
3. NOS_slash_Ca_minus_CaMnNOS_slash_kenz_1: NOS_slash_Larg [geometry] + NOS_slash_Ca_minus_CaMnNOS [geometry] <=> NOS_slash_Ca_minus_CaMnNOS_slash_kenz_slash_kenz_cplx [geometry]
   rate = k1 * NOS_slash_Larg * NOS_slash_Ca_minus_CaMnNOS - k2 * NOS_slash_Ca_minus_CaMnNOS_slash_kenz_slash_kenz_cplx
   with k1 = 1.38892e-17 litre^2 10^-6 mole^-1 second^-1, k2 = 1.11113e-16 litre second^-1
   Km for purified NOS is estimated between 1 - 10 uM. (Prog in Neurobiology, 2001, 64: 365-391) Vmax for unphosporylated NOS, the active form, is 500-1500 nmol/nmol/min (Montellano et al., 1998, JBC,26(12): 1185-1189). Hayashi et al., JBC, 1999, 274(29):20597-20602 report Vmax (nmol/min/mg) of nNOS Unphosporylated at 95.7 (+-) 4.2
4. NOS_slash_Ca_minus_CaMnNOS_slash_kenz_2: NOS_slash_Ca_minus_CaMnNOS_slash_kenz_slash_kenz_cplx [geometry] => NOS_slash_NO [geometry] + NOS_slash_cit [geometry] + NOS_slash_Ca_minus_CaMnNOS [geometry]
   rate = k3 * NOS_slash_Ca_minus_CaMnNOS_slash_kenz_slash_kenz_cplx
   with k3 = 2.77783e-17 litre second^-1
5. NOS_slash_CaMKIV_slash_kenz_1: NOS_slash_nNOS [geometry] + NOS_slash_CaMKIV [geometry] <=> NOS_slash_CaMKIV_slash_kenz_slash_kenz_cplx [geometry]
   rate = k1 * NOS_slash_nNOS * NOS_slash_CaMKIV - k2 * NOS_slash_CaMKIV_slash_kenz_slash_kenz_cplx
   with k1 = 3e-17 litre^2 10^-6 mole^-1 second^-1, k2 = 1.2e-16 litre second^-1
   Hayashi et al., 1999, JBC,274(29):20597-20602. and other reported data from sources.
6. NOS_slash_CaMKIV_slash_kenz_2: NOS_slash_CaMKIV_slash_kenz_slash_kenz_cplx [geometry] => NOS_slash_NOS_star_ [geometry] + NOS_slash_CaMKIV [geometry]
   rate = k3 * NOS_slash_CaMKIV_slash_kenz_slash_kenz_cplx
   with k3 = 3e-17 litre second^-1
7. NOS_slash_CaMKIIalpha_slash_kenz_1: NOS_slash_nNOS [geometry] + NOS_slash_CaMKIIalpha [geometry] <=> NOS_slash_CaMKIIalpha_slash_kenz_slash_kenz_cplx [geometry]
   rate = k1 * NOS_slash_nNOS * NOS_slash_CaMKIIalpha - k2 * NOS_slash_CaMKIIalpha_slash_kenz_slash_kenz_cplx
   with k1 = 4.75e-17 litre^2 10^-6 mole^-1 second^-1, k2 = 1.9e-16 litre second^-1
   Hayashi et al., 1999, JBC,274(29):20597-20602. and from various other datas.
8. NOS_slash_CaMKIIalpha_slash_kenz_2: NOS_slash_CaMKIIalpha_slash_kenz_slash_kenz_cplx [geometry] => NOS_slash_NOS_star_ [geometry] + NOS_slash_CaMKIIalpha [geometry]
   rate = k3 * NOS_slash_CaMKIIalpha_slash_kenz_slash_kenz_cplx
   with k3 = 4.75e-17 litre second^-1
9. NOS_slash_CaMKIalpha_slash_kenz_1: NOS_slash_nNOS [geometry] + NOS_slash_CaMKIalpha [geometry] <=> NOS_slash_CaMKIalpha_slash_kenz_slash_kenz_cplx [geometry]
   rate = k1 * NOS_slash_nNOS * NOS_slash_CaMKIalpha - k2 * NOS_slash_CaMKIalpha_slash_kenz_slash_kenz_cplx
   with k1 = 2.83333e-17 litre^2 10^-6 mole^-1 second^-1, k2 = 1.13333e-16 litre second^-1
   enzyme parameters used from different literature. Hayashi et al., JBC,274(29):20597-20602.
10. NOS_slash_CaMKIalpha_slash_kenz_2: NOS_slash_CaMKIalpha_slash_kenz_slash_kenz_cplx [geometry] => NOS_slash_NOS_star_ [geometry] + NOS_slash_CaMKIalpha [geometry]
   rate = k3 * NOS_slash_CaMKIalpha_slash_kenz_slash_kenz_cplx
   with k3 = 2.83333e-17 litre second^-1